Automatic matches of the figure's words to Homo sapiens gene names (unchecked): SPRY1, SPRED1, BCL2L1, SOS1, GRB2, PTPN1, MYC, PTPN6, CNTFR, CBLB, PIK3CA, JAK3, AKT2, CISH, CCND3, STAM2, CREBBP, STAT2, SOCS1, IRF9, PIAS3, PIM1
Automatic matches of the figure's words to Mus musculus gene names (unchecked): Spry1, Spred1, Bcl2l1, Sos1, Grb2, Ptpn1, Myc, Ptpn6, Cntfr, Cblb, Pik3ca, Jak3, Akt2, Cish, Ccnd3, Stam2, Crebbp, Stat2, Socs1, Irf9, Pias3, Pim1

Caption: KEGG in Graphviz view of Jak–STAT signaling pathways on a canonical signaling pathway with gene methylation chip data. The methylation chip data were integrated, analyzed, and visualized in the Jak–STAT signaling pathways. Color gradient ranging from green to red corresponds to order of increasing Δβ value. Δβ value displayed differential methylation levels of malignant compared with hyperplastic. Green = hypomethylation, KEGG = kyoto encyclopedia of genes and genomes, red = hypermethylation.
Paper: Genome-wide DNA methylation profiling and its involved molecular pathways from one individual with thyroid malignant/benign tumor and hyperplasia. Liang-Liang Cai, et al. Medicine (Baltimore). 2016 Aug;95(35):e4695. PMC5008583, F4
Pathway figure: KEGG in Graphviz view of Jak–STAT signaling pathways on a canonical signaling pathway with gene methylation chip data
